Type: complex
Organism: Homo sapiens

Curated causal relations that act on it:
1. nitric oxide (small molecule) up-regulates the activity of [this complex] by chemical activation.
  Evidence (PMID 15036565; Homo sapiens): One of the most biologically relevant actions of NO is its binding to the heme moiety in the heterodimeric enzyme, soluble guanylyl cyclase (sGC). Activation of sGC by NO results in the production of the second messenger molecule, 3′,5′-cyclic guanosine monophosphate (cGMP)
2. GUCY1A2 (Guanylate cyclase soluble subunit alpha-2) is a component of [this complex].
  Evidence (PMID 10977868; Homo sapiens): This enzyme is a heterodimeric protein consisting of - and ²-subunits, and expression of both subunits is required for catalytic activity
3. GUCY1B1 (Guanylate cyclase soluble subunit beta-1) is a component of [this complex].
  Evidence (PMID 10977868; Homo sapiens): This enzyme is a heterodimeric protein consisting of - and ²-subunits, and expression of both subunits is required for catalytic activity

Regulated entity: GUCY1A2-B3
Identifier: SIGNOR-C138
Members: GUCY1A2, GUCY1B1